Bcl7a mouse PMID:36305367
Organism: Mus musculus
Type: Gene Ontology causal activity model

Activities in causal order:
1. activity of Bcl7a [mutant phenotype: PMID 36305367]
   is causally upstream of or within step 2 (energy homeostasis) [mutant phenotype: PMID 36305367]
2. energy homeostasis
   occurs in: mitochondrion [PMID 36305367]
   part of: cell differentiation (occurs in neural progenitor cell) [PMID 36305367]
3. activity of Bcl7a [mutant phenotype: PMID 36305367]
   is causally upstream of or within Notch signaling pathway [mutant phenotype: PMID 36305367]
4. activity of Bcl7a [mutant phenotype: PMID 36305367]
   is causally upstream of or within Wnt signaling pathway [mutant phenotype: PMID 36305367]
5. activity of Bcl7a [mutant phenotype: PMID 36305367]
   is causally upstream of or within step 6 (cellular respiration) [mutant phenotype: PMID 36305367]
6. cellular respiration
   occurs in: mitochondrion [PMID 36305367]
7. activity of Bcl7a [mutant phenotype: PMID 36305367]
   is causally upstream of or within step 8 (neurogenesis) [mutant phenotype: PMID 36305367]
8. neurogenesis
   occurs in: neural progenitor cell [PMID 36305367]
9. activity of Bcl7a [mutant phenotype: PMID 36305367]
   is causally upstream of or within regulation of neuronal synaptic plasticity [mutant phenotype: PMID 36305367]
10. activity of Bcl7a [mutant phenotype: PMID 36305367]
   is causally upstream of or within behavior [mutant phenotype: PMID 36305367]
11. activity of Bcl7a [mutant phenotype: PMID 36305367]
   is causally upstream of or within cognition [mutant phenotype: PMID 36305367]
Other statements:
- SWI/SNF complex (made of Bcl7a) [direct assay: PMID 36305367]

Gene products: Bcl7a